Transcription factor: Rora (RAR-related orphan receptor alpha)
Species: Mus musculus
Database: TRRUST v2
Content: regulatory links found by sentence-based text mining and checked by hand

Activated targets (7):
- Apoa1 (apolipoprotein A-I): PMID 14751813
- Apoc3 (apolipoprotein C-III): PMID 14751813
- Bmal1 (basic helix-loop-helix ARNT like 1): PMID 15312651
- Cyp7b1 (cytochrome P450, family 7, subfamily b, polypeptide 1): PMID 18055760
- Lamb1 (laminin B1): PMID 8645318
- Pcp2 (Purkinje cell protein 2 (L7)): PMID 9224660
- Ppara (peroxisome proliferator activated receptor alpha): PMID 25003192

Repressed targets (1):
- Npsr1 (neuropeptide S receptor 1): PMID 23565190

Targets, direction not stated (3):
- Cav3 (caveolin 3): PMID 15199055
- Cpt1b (carnitine palmitoyltransferase 1b, muscle): PMID 15199055
- E2f1 (E2F transcription factor 1): PMID 24891616
